Caption: A schematic proposal on how toxins utilize the ER and cytosolic host factors in their transport to the cytosol in the mammalian or yeast cells. Yeast proteins are shown in magenta, mammalian proteins are shown in black. Ricin (A), Shiga toxin, Stx (B) and cytolethal distending toxins, CDTs (C). Role of Sec61 in ricin (A) transport to the cytosol is not clear. For detailed description and references, see the main text. Trx–thioredoxin, Crt-calreticulin, EDEMs refers to EDEM1, EDEM2, EDEM3. Derlins refers to Derlin-1, Derlin-2, Derlin-3. 20S refers to the core particle, whereas 19S refers to the regulatory particle of the proteasome. For Shiga toxin (B), some information about the role of the ER and cytosolic ERAD proteins comes from experiments performed with the usage of Shiga-like toxin, SLTxA1(see the main text). Ub-ubiquitin. In case of cytolethal distending toxins (C) two alternative mechanisms (indicated as “and/or”) that may operate in these toxins’ transport from the ER to the nucleoplasm are considered. Direct transport from the ER to the nucleoplasm can be used by Haemophilus ducreyi A chain, HdCdtxB (see the main text). NLS-nuclear localization signal. In (A–C) for detailed description of the overall role of ERAD factors in toxin transport out of the ER and appropriate references, see the main text.
Paper: Toxins Utilize the Endoplasmic Reticulum-Associated Protein Degradation Pathway in Their Intoxication Process. Jowita Nowakowska-Gołacka, et al. Int J Mol Sci. 2019 Mar;20(6):1307. PMC6471375, F4
Pathway figure: Schematic proposal on how toxins utilize the ER and cytosolic host factors in their transport to the cytosol in the mammalian or yeast cells
